KSHV vCCL2 to CCR1 signaling
KEGG network element N01170, Homo sapiens
Type: Pathogen

Definition
vCCL2 -| CCR1

Steps
1) vCCL2 (K4) inhibits CCR1.

Perturbants
* K21657 (vCCL2)  K4; KSHV macrophage inflammatory protein 2

Genes
* CCR1; C-C motif chemokine receptor 1 (GeneID 1230)

Network maps
* Cytokine-cytokine receptor interaction (viruses) (nt06150)

Pathways
* Viral protein interaction with cytokine and cytokine receptor (hsa04061)

Diseases
* Kaposi sarcoma (H00041)

References
* Pontejo SM and Murphy PM. Chemokines encoded by herpesviruses. J Leukoc Biol 102:1199-1217 (2017) doi:10.1189/jlb.4RU0417-145RR
* de Munnik SM et al. Modulation of cellular signaling by herpesvirus-encoded G protein-coupled receptors. Front Pharmacol 6:40 (2015) doi:10.3389/fphar.2015.00040
